Adaptation of the Invasive Plant (Sphagneticola trilobata L. Pruski) to a High Cadmium Environment by Hybridizing With Native Relatives
Adaptation of the Invasive Plant (Sphagneticola trilobata L. Pruski) to a High Cadmium Environment by Hybridizing With Native Relatives. Lei Gao, et al. Front Plant Sci. 2022;13:905577. PMC9277564, F5

The key genes in the flavonoid synthesis pathway. The DEGs include Chalcone synthase (CHS), Chalcone isomerase (CHI), Flavanone-3-hydroxylase (F3H), Flavanone-3-hydroxylase (DFR), Transcriptional activator protein (ANR), Anthocyanidin synthase (ANS), Coumarate-3-hydroxylase (C3H) in invasive plant and hybrid under Cd stress were located in the pathway.
